Pathway figure: Cellular events underlying UCP1-mediated thermogenesis
Paper: Brown and beige adipose tissues: phenotype and metabolic potential in mice and men. Kanta Chechi, et al. J Appl Physiol (1985). 2018 Feb 1;124(2):482-496. PMC5867364, F1

Caption: Cellular events underlying UCP1-mediated thermogenesis. Adipocytes can express various adrenergic receptor (AR) subtypes (). Whereas β-ARs (β1/β2/β3) are coupled with Gs, leading to activation of adenylyl cyclase (AC), α2-ARs coupled to Gi are inhibitory in nature. On stimulation of β-ARs, activation of Gs-AC-cAMP-PKA pathway leads to activation of UCP1 transcription on one hand, and phosphorylation of hormone-sensitive lipase (HSL) and other lipid droplet-associated proteins on the other (). Sequential hydrolysis of triglycerides (TAG) into diacylglycerol (DAG), monoacylglycerol (MAG), and glycerol, as well as fatty acids (FAs), is achieved by enzymatic activities of adipose triglyceride lipase (ATGL), HSL, and monoglyceride lipase (MGL) (). FAs released from intracellular lipid stores are taken up by mitochondria, where they undergo β-oxidation, and their stored energy is dissipated via UCP1 that serve to uncouple oxidative phosphorylation from ATP synthesis (, ). Besides intracellular lipids, brown adipocytes can also utilize circulating glucose, nonesterified free fatty acids (NEFA), and TAG-rich lipoproteins (TRLs) for fueling thermogenesis (). Among β-ARs, β1-ARs are often associated with an increase in proliferation and differentiation of brown adipocytes (), whereas β3-ARs associate with thermogenic activation (). CREB, cAMP response element binding protein.
